Sodium Glutamate
Sus scrofa, Comparative Toxicogenomics Database, MeSH D012970

Sodium Glutamate results in increased expression of mRNA:
- ACACA, ACOX1, FASN, PNPLA2, SREBF1 (PMID 31360149)

Sodium Glutamate affects the expression of mRNA:
- FFAR1, FFAR2, FFAR4, GPR119 (PMID 31360149)

Interactions in context:
- Dietary Fats inhibits the reaction [Sodium Glutamate results in increased expression of ACACA mRNA] (PMID 31360149)
- Sodium Glutamate inhibits the reaction [Dietary Fats results in decreased expression of CES1 mRNA] (PMID 31360149)
- Dietary Fats inhibits the reaction [Sodium Glutamate results in increased expression of FASN mRNA] (PMID 31360149)
- Dietary Fats affects the reaction [Sodium Glutamate affects the expression of FFAR2 mRNA] (PMID 31360149)
- Sodium Glutamate affects the reaction [Dietary Fats affects the expression of FFAR2 mRNA] (PMID 31360149)
- Dietary Fats affects the reaction [Sodium Glutamate affects the expression of FFAR4 mRNA] (PMID 31360149)
- Sodium Glutamate affects the reaction [Dietary Fats affects the expression of FFAR4 mRNA] (PMID 31360149)
- Dietary Fats affects the reaction [Sodium Glutamate affects the expression of GPR119 mRNA] (PMID 31360149)
- Sodium Glutamate affects the reaction [Dietary Fats affects the expression of GPR119 mRNA] (PMID 31360149)
- Dietary Fats inhibits the reaction [Sodium Glutamate results in increased expression of SREBF1 mRNA] (PMID 31360149)

Effects on cell and tissue processes:
- [Dietary Fats co-treated with Sodium Glutamate] affects long-chain fatty acid metabolic process, in Ileum (PMID 31360149)
- [Dietary Fats co-treated with Sodium Glutamate] affects long-chain fatty acid metabolic process, in Cecum (PMID 31360149)
- [Dietary Fats co-treated with Sodium Glutamate] affects long-chain fatty acid metabolic process, in Colon (PMID 31360149)
- [[Dietary Fats co-treated with Sodium Glutamate] affects long-chain fatty acid metabolic process] which affects the abundance of palmitoleic acid, in Colon (PMID 31360149)
- [[Dietary Fats co-treated with Sodium Glutamate] affects long-chain fatty acid metabolic process] which results in decreased abundance of Arachidonic Acid, in Ileum (PMID 31360149)
- [[Dietary Fats co-treated with Sodium Glutamate] affects long-chain fatty acid metabolic process] which results in decreased abundance of behenic acid, in Colon (PMID 31360149)
- [[Dietary Fats co-treated with Sodium Glutamate] affects long-chain fatty acid metabolic process] which results in decreased abundance of elaidic acid, in Colon (PMID 31360149)
- [[Dietary Fats co-treated with Sodium Glutamate] affects long-chain fatty acid metabolic process] which results in decreased abundance of palmitoleic acid, in Ileum (PMID 31360149)
- [[Dietary Fats co-treated with Sodium Glutamate] affects long-chain fatty acid metabolic process] which results in increased abundance of arachidic acid, in Cecum (PMID 31360149)
- [[Dietary Fats co-treated with Sodium Glutamate] affects long-chain fatty acid metabolic process] which results in increased abundance of elaidic acid, in Cecum (PMID 31360149)
- [[Dietary Fats co-treated with Sodium Glutamate] affects long-chain fatty acid metabolic process] which results in increased abundance of margaric acid, in Ileum (PMID 31360149)
- [[Dietary Fats co-treated with Sodium Glutamate] affects long-chain fatty acid metabolic process] which results in increased abundance of margaric acid, in Cecum (PMID 31360149)
- Dietary Fats inhibits the reaction [[Sodium Glutamate affects long-chain fatty acid metabolic process] which results in decreased abundance of Palmitic Acid], in Cecum (PMID 31360149)
- Dietary Fats inhibits the reaction [[Sodium Glutamate affects long-chain fatty acid metabolic process] which results in decreased abundance of Palmitic Acid], in Colon (PMID 31360149)
- Dietary Fats inhibits the reaction [[Sodium Glutamate affects long-chain fatty acid metabolic process] which results in decreased abundance of palmitoleic acid], in Ileum (PMID 31360149)
- Dietary Fats inhibits the reaction [[Sodium Glutamate affects long-chain fatty acid metabolic process] which results in decreased abundance of stearic acid], in Cecum (PMID 31360149)
- Dietary Fats inhibits the reaction [[Sodium Glutamate affects long-chain fatty acid metabolic process] which results in increased abundance of Linoleic Acid], in Cecum (PMID 31360149)
- Dietary Fats inhibits the reaction [[Sodium Glutamate affects long-chain fatty acid metabolic process] which results in increased abundance of Linoleic Acid], in Colon (PMID 31360149)
- Dietary Fats promotes the reaction [[Sodium Glutamate affects long-chain fatty acid metabolic process] which results in decreased abundance of Linoleic Acid], in Ileum (PMID 31360149)
- Dietary Fats promotes the reaction [[Sodium Glutamate affects long-chain fatty acid metabolic process] which results in increased abundance of Myristic Acid], in Ileum (PMID 31360149)
- Dietary Fats promotes the reaction [[Sodium Glutamate affects long-chain fatty acid metabolic process] which results in increased abundance of Myristic Acid], in Colon (PMID 31360149)
- Sodium Glutamate affects long-chain fatty acid metabolic process, in Ileum (PMID 31360149)
- Sodium Glutamate affects long-chain fatty acid metabolic process, in Cecum (PMID 31360149)
- Sodium Glutamate affects long-chain fatty acid metabolic process, in Colon (PMID 31360149)
- [Sodium Glutamate affects long-chain fatty acid metabolic process] which results in decreased abundance of alpha-Linolenic Acid, in Ileum (PMID 31360149)
- [Sodium Glutamate affects long-chain fatty acid metabolic process] which results in decreased abundance of arachidic acid, in Ileum (PMID 31360149)
- [Sodium Glutamate affects long-chain fatty acid metabolic process] which results in decreased abundance of behenic acid, in Cecum (PMID 31360149)
- [Sodium Glutamate affects long-chain fatty acid metabolic process] which results in decreased abundance of lignoceric acid, in Ileum (PMID 31360149)
- [Sodium Glutamate affects long-chain fatty acid metabolic process] which results in decreased abundance of Linoleic Acid, in Ileum (PMID 31360149)
- [Sodium Glutamate affects long-chain fatty acid metabolic process] which results in decreased abundance of Oleic Acid, in Cecum (PMID 31360149)
- [Sodium Glutamate affects long-chain fatty acid metabolic process] which results in decreased abundance of Oleic Acid, in Colon (PMID 31360149)
- [Sodium Glutamate affects long-chain fatty acid metabolic process] which results in decreased abundance of Palmitic Acid, in Cecum (PMID 31360149)
- [Sodium Glutamate affects long-chain fatty acid metabolic process] which results in decreased abundance of Palmitic Acid, in Colon (PMID 31360149)
- [Sodium Glutamate affects long-chain fatty acid metabolic process] which results in decreased abundance of palmitoleic acid, in Ileum (PMID 31360149)
- [Sodium Glutamate affects long-chain fatty acid metabolic process] which results in decreased abundance of pentadecanoic acid, in Colon (PMID 31360149)
- [Sodium Glutamate affects long-chain fatty acid metabolic process] which results in decreased abundance of stearic acid, in Cecum (PMID 31360149)
- [Sodium Glutamate affects long-chain fatty acid metabolic process] which results in increased abundance of alpha-Linolenic Acid, in Colon (PMID 31360149)
- [Sodium Glutamate affects long-chain fatty acid metabolic process] which results in increased abundance of Eicosapentaenoic Acid, in Cecum (PMID 31360149)
- [Sodium Glutamate affects long-chain fatty acid metabolic process] which results in increased abundance of elaidic acid, in Ileum (PMID 31360149)
- [Sodium Glutamate affects long-chain fatty acid metabolic process] which results in increased abundance of lignoceric acid, in Colon (PMID 31360149)
- [Sodium Glutamate affects long-chain fatty acid metabolic process] which results in increased abundance of Linoleic Acid, in Cecum (PMID 31360149)
- [Sodium Glutamate affects long-chain fatty acid metabolic process] which results in increased abundance of Linoleic Acid, in Colon (PMID 31360149)
- [Sodium Glutamate affects long-chain fatty acid metabolic process] which results in increased abundance of Myristic Acid, in Ileum (PMID 31360149)
- [Sodium Glutamate affects long-chain fatty acid metabolic process] which results in increased abundance of Myristic Acid, in Colon (PMID 31360149)
- [Sodium Glutamate affects long-chain fatty acid metabolic process] which results in increased abundance of palmitoleic acid, in Cecum (PMID 31360149)
- [Sodium Glutamate affects long-chain fatty acid metabolic process] which results in increased abundance of stearic acid, in Ileum (PMID 31360149)
- Sodium Glutamate inhibits the reaction [[Dietary Fats affects long-chain fatty acid metabolic process] which results in decreased abundance of Arachidonic Acid], in Cecum (PMID 31360149)
- Sodium Glutamate inhibits the reaction [[Dietary Fats affects long-chain fatty acid metabolic process] which results in decreased abundance of stearic acid], in Ileum (PMID 31360149)
- Sodium Glutamate inhibits the reaction [[Dietary Fats affects long-chain fatty acid metabolic process] which results in increased abundance of Linoleic Acid], in Ileum (PMID 31360149)
- Sodium Glutamate inhibits the reaction [[Dietary Fats affects long-chain fatty acid metabolic process] which results in increased abundance of Linoleic Acid], in Cecum (PMID 31360149)
- Sodium Glutamate promotes the reaction [[Dietary Fats affects long-chain fatty acid metabolic process] which results in decreased abundance of Linoleic Acid], in Colon (PMID 31360149)
- Sodium Glutamate promotes the reaction [[Dietary Fats affects long-chain fatty acid metabolic process] which results in decreased abundance of Palmitic Acid], in Colon (PMID 31360149)
- Sodium Glutamate promotes the reaction [[Dietary Fats affects long-chain fatty acid metabolic process] which results in increased abundance of Myristic Acid], in Ileum (PMID 31360149)
- Sodium Glutamate promotes the reaction [[Dietary Fats affects long-chain fatty acid metabolic process] which results in increased abundance of Myristic Acid], in Colon (PMID 31360149)
- Sodium Glutamate promotes the reaction [[Dietary Fats affects long-chain fatty acid metabolic process] which results in increased abundance of stearic acid], in Colon (PMID 31360149)
- Sodium Glutamate affects short-chain fatty acid metabolic process, in Colon (PMID 31360149)
- [Sodium Glutamate affects short-chain fatty acid metabolic process] which results in increased abundance of Butyric Acid, in Colon (PMID 31360149)
